Uncharacterized fimbrial-like protein YadK (yadK, b0136, UniProt P37016)

Organism: Escherichia coli K-12 MG1655
General function: cell adhesion involved in single-species biofilm formation
Specific function: Part of the yadCKLM-htrE-yadVN fimbrial operon. Could contribute to adhesion to various surfaces in specific environmental niches.

Gene Ontology:
Function: cell adhesion involved in single-species biofilm formation; pilus